MNXR154048: Efflux of 3-keto-5,6,-dihydroxy-pravastatin into bile

Reaction: 3-keto-5,6,-dihydroxy-pravastatin [side 1] + H(+) [side 2] + ADP [side 2] + phosphate [side 2] = 3-keto-5,6,-dihydroxy-pravastatin [side 2] + ATP [side 2] + H2O [side 2]
Mass and charge balanced. Transport between compartments.

The same reaction in each source database:
- BiGG 56DHPVSteb (Efflux of 3-keto-5,6,-dihydroxy-pravastatin into bile): ADP C10H12N5O10P2 [cytosol] + H+ [cytosol] + Phosphate [cytosol] + 3-keto-5,6,-dihydroxy-pravastatin [extracellular] = ATP C10H12N5O13P3 [cytosol] + H2O H2O [cytosol] + 3-keto-5,6,-dihydroxy-pravastatin [cytosol]
